MNXR135358: reaction in the MetaNetX namespace

Reaction: chlorophyllide a + phytyl diphosphate = diphosphate + a bacteriochlorophyll
Not balanced or not checked.
Compounds:
- chlorophyllide a (MNXM1108183; chebi:16900), C35H34MgN4O5, charge 0, SMILES C=CC1=C2C=C3C(C)=C(CC)C4=[N+]3[Mg-2]35N2C(=C1C)C=C1[C@@H](C)[C@H](CCC(=O)O)C(=[N+]13)C1=C2C(=C(C)C(=C4)N25)C(=O)[C@@H]1C(=O)OC
- phytyl diphosphate (MNXM741281; chebi:75434), C20H39O7P2, charge -3, SMILES C/C(=C\COP(=O)([O-])OP(=O)([O-])[O-])CCC[C@H](C)CCC[C@H](C)CCCC(C)C
- diphosphate (MNXM11; chebi:33019), HO7P2, charge -3, SMILES [H]OP(=O)([O-])OP(=O)([O-])[O-]
- a bacteriochlorophyll (MNXM43246; chebi:38201)

The same reaction in each source database:
- ModelSEED rxn06789: Chlorophyllide + Phytyl diphosphate = PPi + Bacterio-chlorophylls
